IFT57: innate immunity interactions
Curated in InnateDB. Organism: Homo sapiens.

- IFT57 physically interacts with CASP1 (physical interaction). electrophoretic mobility shift assay, PMID 17898872
- IFT57 physically interacts with CASP10 (physical interaction). classical fluorescence spectroscopy, PMID 17898872
- IFT57 physically interacts with CASP8 (physical interaction). classical fluorescence spectroscopy, PMID 17898872